Angiotensin II
Canis lupus familiaris, Comparative Toxicogenomics Database, MeSH D000804

Effects on cell and tissue processes:
- Angiotensin II results in increased vasoconstriction, in Kidney, Blood Vessels (PMID 3051998)
- Diltiazem inhibits the reaction [Angiotensin II results in increased vasoconstriction], in Kidney, Blood Vessels (PMID 3051998)
